Reaction: 9,10-dihydroxybenzo[a]pyrene:oxygen 10,10a-oxidoreductase (decyclizing)
KEGG reaction R09184

[Equation]
9,10-Dihydroxybenzo[a]pyrene + Oxygen <=> cis-4-(8-Hydroxypyren-7-yl)-2-oxobut-3-enoate

[Compounds]
- Oxygen (C00007, O2)
- cis-4-(8-Hydroxypyren-7-yl)-2-oxobut-3-enoate (C18272, C20H12O4)
- 9,10-Dihydroxybenzo[a]pyrene (C18278, C20H12O2)

[Substrate-product pairs]
- cis-4-(8-Hydroxypyren-7-yl)-2-oxobut-3-enoate / 9,10-Dihydroxybenzo[a]pyrene (RC02494)

[Pathways]
- Polycyclic aromatic hydrocarbon degradation (map00624)
- Microbial metabolism in diverse environments (map01120)

[Enzymes]
- (EC 1.13.11.-)

[Comment]
- 9,10-dihydroxybenzo[a]pyrene dioxygenase
